Relations of Homo sapiens OR9Q2 in Comparative Toxicogenomics Database, through Pathway Commons
This database curates links between chemicals and genes. Its gene-to-gene pairs are inferred by rule, often only because both genes are linked to the same chemical, so the cited papers may not show a direct effect.

OR9Q2 has its state changed by CXCL8 [PMID 25435355, 28238931]; HSPA1A [PMID 25435355, 31730894].
OR9Q2 is affected by amiodarone [PMID 19774075]; benzo[a]pyrene [PMID 25435355, 27901495]; bisphenol A [PMID 31601247]; cadmium atom [PMID 35301059]; valproic acid [PMID 29154799].